A biochemical reaction

Equation:
Hypotaurine + NAD+ + H2O <=> Taurine + NADH + H+

Substrate-product pairs:
* NAD+ / NADH (RC00001)
* Taurine / Hypotaurine (RC00580)

Pathways:
* Taurine and hypotaurine metabolism (map00430)
* Metabolic pathways (map01100)

The reaction described above: hypotaurine:NAD+ oxidoreductase
KEGG reaction R01681

Cross-references:
* RHEA: 17388
